Causal activity model. Organism: Homo sapiens.

1. SUMO ligase activity, enabled by TRIM28 [PMID 34373456]
   input: TRAF6 [PMID 39920527]
   occurs in: nucleus [PMID 39920527]
   part of: negative regulation of canonical NF-kappaB signal transduction [PMID 39920527]
   directly negatively regulates (-) step 2 (TRAF6 ubiquitin protein ligase activity) [PMID 34373456]

2. ubiquitin protein ligase activity, enabled by TRAF6 [PMID 18758450]
   input: MAP3K7 [PMID 18758450]
   occurs in: cytoplasm [PMID 22851693]
   part of: canonical NF-kappaB signal transduction [PMID 39920527]
   directly positively regulates (+) step 3 (MAP3K7 protein serine/threonine kinase activity) [PMID 18758450]

3. protein serine/threonine kinase activity, enabled by MAP3K7 [PMID 10702308]
   input: IKBKB [PMID 11460167]
   occurs in: cytoplasm [PMID 12242293]
   part of: canonical NF-kappaB signal transduction [PMID 10882101]

Gene products: IKBKB, MAP3K7, TRAF6, TRIM28

Model: TRIM28 negative regulation of of NF-kappa-B signaling via TRAF6 SUMOylation (Human)